UHRF1 (Homo sapiens): relations recorded in Comparative Toxicogenomics Database
This database curates links between chemicals and genes. Its gene-to-gene pairs are inferred by rule, often only because both genes are linked to the same chemical, so the cited papers may not show a direct effect.

UHRF1 changes the state of DNMT1; SFN.
UHRF1 has its expression controlled by FGF2 [PMID 37664457]; NOG [PMID 27188386]; PIK3CA [PMID 20453058].
UHRF1 has its state changed by CXCL8 [PMID 25435355, 28238931]; HSPA1A [PMID 25435355, 31730894]; OGA.
UHRF1 is affected by 17beta-estradiol [PMID 16474171, 18310284, 19167446, 23019147, 32030086]; 2,3,7,8-tetrachlorodibenzodioxine [PMID 17942748, 21496263, 21802500, 32109520, 34747641]; 2-methylcholine [PMID 21179406]; AM-251 [PMID 16500647]; Aflatoxin B2 alpha [PMID 30157460]; Arsenic Trioxide [PMID 20458559, 20862710]; Calcimycin [PMID 15964557]; Copper [PMID 20971185]; Dasatinib [PMID 20579391]; Delta(9)-tetrahydrocannabinol [PMID 18454173, 33892503]; Enterolactone [PMID 19167446]; FR900359 [PMID 37730182]; L-ascorbic acid [PMID 26424790]; Lasiocarpine [PMID 32234424]; MeIQx [PMID 20816883]; N(alpha)-methyl-L-tryptophan [PMID 31054353]; Resveratrol [PMID 18089832, 19167446, 25505154]; Zinc deficiency [PMID 22171008]; acrolein [PMID 32699268]; aflatoxin B1 [PMID 19770486, 21641981, 22100608, 25378103, 30157460]; all-trans-retinoic acid [PMID 31600526, 33167477]; alpha-pinene [PMID 32699268]; arsenite(3-) [PMID 23974009]; atrazine [PMID 22378314]; azoxystrobin [PMID 33512557].
UHRF1 is affected by bazedoxifene [PMID 19914376]; benzo[a]pyrene [PMID 19770486, 20064835, 21802500, 22316170, 25435355, 26238291 and 4 more]; benzo[a]pyrene diol epoxide I [PMID 19150397, 20382639]; benzo[e]pyrene [PMID 30157460]; bis(2-chloroethyl) sulfide [PMID 25102026]; bisphenol A [PMID 16474171, 21786754, 25181051, 29275510, 30816183, 30903817 and 3 more]; boron nitride [PMID 30644070]; caffeine [PMID 35688186]; calcitriol [PMID 21592394]; cisplatin [PMID 27392435, 27594783]; copper(II) oxide [PMID 22077320]; copper(II) sulfate [PMID 19549813]; coumestrol [PMID 19167446]; cyclosporin A [PMID 19159671]; cylindrospermopsin [PMID 23726867]; deguelin [PMID 33512557]; dexamethasone [PMID 26424790]; dorsomorphin [PMID 27188386]; enzyme inhibitor [PMID 23301498]; ethanol [PMID 23378141]; folic acid [PMID 23378141, 24657277]; fonofos [PMID 22847954]; gemcitabine [PMID 25189999]; genistein [PMID 16474171]; glycerol 2-phosphate [PMID 26424790].
UHRF1 is affected by hydroquinone [PMID 27979589]; ivermectin [PMID 32959892]; lead(0) [PMID 28903495]; menadione [PMID 20044591]; methapyrilene [PMID 30157460]; methotrexate [PMID 24657277]; nickel atom [PMID 24768652, 25583101]; niclosamide [PMID 28284560, 36318118]; ozone [PMID 32699268]; palbociclib [PMID 22869556]; parathion [PMID 22847954]; perfluorooctanoic acid [PMID 26879310, 36326898]; phorbol 13-acetate 12-myristate [PMID 15964557]; phytoestrogen [PMID 18310284]; plumbagin [PMID 36336213]; polychlorobiphenyl [PMID 16474171]; propofol [PMID 35238236]; rotenone [PMID 33512557]; silicon dioxide [PMID 25895662]; sodium arsenite [PMID 28595984, 29301061, 34032870]; sodium dodecyl sulfate [PMID 31734321]; sunitinib [PMID 31533062]; terbufos [PMID 22847954]; testosterone [PMID 21592394]; thapsigargin [PMID 22378314].
UHRF1 is affected by thifluzamide [PMID 33512557]; trichostatin A [PMID 28542535]; triclosan [PMID 30510588]; troglitazone [PMID 19140230]; tunicamycin [PMID 22378314]; urethane [PMID 28818685]; valproic acid [PMID 23179753, 24383497, 24935251, 26272509, 27188386, 29154799]; volatile organic compound [PMID 32699268]; zoledronic acid [PMID 24714768].